Smallbone2013 - Yeast metabolic model with linlog rate law (BioModels BIOMD0000000471): Ubiquinone and other terpenoid-quinone biosynthesis
Organism: Saccharomyces cerevisiae S288C
1 reaction.
The model assigns no subsystems; reactions are grouped by the KEGG pathway of their KEGG reaction, so a group may be only a fragment of its pathway.

1. tyrosine transaminase (r_1063)
   3-(4-hydroxyphenyl)pyruvate + L-glutamate <=> 2-oxoglutarate + L-tyrosine  (cell)